CDC37 (Homo sapiens): relations recorded in Comparative Toxicogenomics Database
Gene-to-gene relations here were derived automatically, often by joining two papers through a shared chemical. They need not mean that one gene acts on the other.

CDC37 has its expression controlled by FGF2 [PMID 37664457].
CDC37 has its state changed by OGA.
CDC37 is affected by 14-Deoxy-11,12-didehydroandrographolide [PMID 22101062]; 2,3,7,8-tetrachlorodibenzodioxine [PMID 17223712]; 2,4,6-tribromophenol [PMID 31675489]; 3,3',5,5'-tetrabromobisphenol A [PMID 31675489]; 4,4'-sulfonyldiphenol [PMID 31945527]; Arsenic Trioxide [PMID 17530438]; Bisphenol B [PMID 34186270]; Copper [PMID 20931265, 30911355]; FR900359 [PMID 37730182]; N(alpha)-methyl-L-tryptophan [PMID 31054353]; Ribociclib [PMID 29091774]; acetylsalicylic acid [PMID 15928584]; aristolochic acid A [PMID 33212167]; benzene [PMID 16188087, 20036648]; bisphenol A [PMID 29275510, 31675489, 33221593, 33296240]; bortezomib [PMID 17895889]; cadmium atom [PMID 35301059]; cannabidiol [PMID 30096889]; chelator [PMID 30911355]; chloropicrin [PMID 26352163]; cobalt dichloride [PMID 19376846]; coumarin [PMID 35688186]; diazinon [PMID 22964155]; disodium selenite [PMID 16705456]; doxorubicin [PMID 29803840].
CDC37 is affected by enzyme inhibitor [PMID 23301498]; geldanamycin [PMID 17223712]; hydralazine [PMID 17183730]; ivermectin [PMID 32959892]; lead(0) [PMID 19921347]; niclosamide; oxaliplatin [PMID 17762391]; palbociclib [PMID 29091774]; paracetamol [PMID 22230336]; platycodin D [PMID 28711525]; quercetin [PMID 15309432]; ribonucleotide; temozolomide [PMID 31758290]; thiosemicarbazone [PMID 20931265]; valproic acid [PMID 17183730, 23179753, 25979313, 28001369, 29154799].
CDC37 is in a complex with CDK4; CDK6; HSP90AA1 [PMID 14681455, 14743216, 15001580, 15882985, 18359116, 19387550]; SRC.